Pathway figure: Simplified graphical illustration of the phytohormonal signalling crosstalks underpinning plant drought and/or heat stress (D/+H) stress tolerance
Paper: Metabolic pathways engineering for drought or/and heat tolerance in cereals. Songtao Liu, et al. Front Plant Sci. 2023;14(3):1111875. PMC10557149, F4
Text mining of the figure suggests these Homo sapiens genes: GAST, GALNS, PAGR1, IL6, HSP90B2P, AQP1, AQP10, AQP11, AQP12A, AQP12B, AQP2, AQP3, AQP4, AQP5, AQP6, AQP7, AQP8, AQP9, MIP, GPI

Caption: Simplified graphical illustration of the phytohormonal signalling crosstalks underpinning plant drought and/or heat stress (D/+H) stress tolerance. Generally, ABA negatively regulates growth-promoting hormones brassinostroids (BRs), giberrelic acids (GAs), cytokinins (CKs), ethylene (ET) and auxins (Aux). Nonetheless, ABA, BR, ET and salicylic acid (SA) signaling pathways crosstalk to induce D/+H stress tolerance, through sharing similar transcriptional targets (Choudhary and Muthamilarasan, 2022). Meanwhile, SA crosstalk with jasmonic acid (JA) to improve antioxidant capacity, whereas strigolactones (SLs) interact with H2O2, nitric oxide (NO) and SLOW ANION CHANNEL-ASSOCIATED 1 (SLAC1) to induce stomatal closure and enhance osmotic stress tolerance (Lv et al., 2018). SLs also regulate root system architecture (RSA) adjustment, aquaporins (AQP) activity and AMF processes (Mostofa et al., 2018), which all contribute to enhanced D/+H stress tolerance. Note: For clarity, connections between components have been kept to a minimum; see text for detailed discussion. Solid arrows denote confirmed and positive regulation, whereas blunt ended lines show inhibition. Dashed arrows imply relationships yet to be confirmed. Modified from (Tenorio Berrío et al., 2022; Zenda et al., 2022). Pro, proline; Jas accum, jasmonates accumulation; ROS, reactive oxygen species; HSFs, heat-shock factors; HSPs, ARFs, auxin-responsive factors; heat shock proteins.
